MNXR161330: Phospholipid: diacylglycerol acyltransferase (16:1(9Z)/20:5(5Z,8Z,11Z,14Z,17Z)/18:1(9Z))

Reaction: 1,2-Diacyl-sn-glycerol(16:1(9Z)/20:5(5Z,8Z,11Z,14Z,17Z)) + Phosphatidylcholine(22:6(4Z,7Z,10Z,13Z,16Z,19Z)/18:1(9Z)) = 1-22:6(4Z,7Z,10Z,13Z,16Z,19Z)-2-lysophosphatidylcholine + Triacylglycerol (16:1(9Z)/20:5(5Z,8Z,11Z,14Z,17Z)/18:1(9Z))
Not balanced or not checked.
Compounds:
- 1,2-Diacyl-sn-glycerol(16:1(9Z)/20:5(5Z,8Z,11Z,14Z,17Z)) (MNXM1091529; biggM:12dgr1619Z205n3)
- Phosphatidylcholine(22:6(4Z,7Z,10Z,13Z,16Z,19Z)/18:1(9Z)) (MNXM1093813; biggM:pc226n31819Z)
- 1-22:6(4Z,7Z,10Z,13Z,16Z,19Z)-2-lysophosphatidylcholine (MNXM1091655; biggM:1agpc226)
- Triacylglycerol (16:1(9Z)/20:5(5Z,8Z,11Z,14Z,17Z)/18:1(9Z)) (MNXM1094206; biggM:tag1619Z205n31819Z)

The same reaction in each source database:
- BiGG PLDAGAT_HDE_EPA_OLE_PC_7_c (Phospholipid: diacylglycerol acyltransferase (16:1(9Z)/20:5(5Z,8Z,11Z,14Z,17Z)/18:1(9Z))): 1-22:6(4Z,7Z,10Z,13Z,16Z,19Z)-2-lysophosphatidylcholine + Triacylglycerol (16:1(9Z)/20:5(5Z,8Z,11Z,14Z,17Z)/18:1(9Z)) = 1,2-Diacyl-sn-glycerol(16:1(9Z)/20:5(5Z,8Z,11Z,14Z,17Z)) + Phosphatidylcholine(22:6(4Z,7Z,10Z,13Z,16Z,19Z)/18:1(9Z))
